Organism: Bazzania trilobata (Greater whipwort) (Jungermannia trilobata)

Member: Light-independent protochlorophyllide reductase subunit B, gene chlB, UniProt P37844, EC 1.3.7.7
  chlorophyllide a + oxidized 2[4Fe-4S]-[ferredoxin] + 2 ADP + 2 phosphate = protochlorophyllide a + reduced 2[4Fe-4S]-[ferredoxin] + 2 ATP + 2 H2O [RHEA:28202]
  Cofactors: [4Fe-4S] cluster
  Location: Plastid, chloroplast
  Function: Component of the dark-operative protochlorophyllide reductase (DPOR) that uses Mg-ATP and reduced ferredoxin to reduce ring D of protochlorophyllide (Pchlide) to form chlorophyllide a (Chlide). This reaction is light-independent. The NB-protein (ChlN-ChlB) is the catalytic component of the complex (By similarity).

Pathway: chlorophyll biosynthesis (light-independent) (porphyrin-containing compound metabolism) in Bazzania trilobata (Greater whipwort) (Jungermannia trilobata).
